A compound

Properties:
  Formula: C21H32F2O2
  Exact mass: 354.237
  Mol weight: 354.4744

Name of this compound: 3,3-Difluoro-5alpha-androstan-17beta-yl acetate
KEGG compound C14477
Also called: 3,3-Difluoroandrostane-17-ol acetate

Cross-references:
  CAS: 1827-75-4
  PubChem: 17395477
  ChEBI: 34322
  NIKKAJI: J507.807E
